# St6galnac3 (Alpha-N-acetylgalactosaminide alpha-2,6-sialyltransferase 3, Q9WUV2), Mus musculus

Lipid metabolism enzyme curated in SwissLipids (SLP:000000783). Curated reactions: 2.

1. Ganglioside GM1b (d18:1) + CMP-N-acetyl-beta-neuraminate => Ganglioside GD1a alpha (d18:1) + CMP(2-) + H+ (RHEA:41969)
2. alpha-N-acetylneuraminosyl-(2->3)-beta-D-galactosyl-(1->3)-N-acetyl-beta-D-galactosaminyl-(1->4)-beta-D-galactosyl-(1->4)-beta-D-glucosyl-(11')-ceramide + CMP-N-acetyl-beta-neuraminate => CMP(2-) + alpha-N-acetylneuraminosyl-(2->3)-beta-D-galactosyl-(1->3)-[alpha-N-acetylneuraminosyl-(2->6)]-N-acetyl-beta-D-galactosaminyl-(1->4)-beta-D-galactosyl-(1->4)-beta-D-glucosyl-(11')-ceramide + H+ (RHEA:48317)